# Eslicarbazepine
KEGG drug group DG00848

Class
Neuropsychiatric agent
DG03199  Antiepileptic agent
DG02034  Carboxamide antiepileptic
Metabolizing enzyme inhibitor
DG01933  CYP2C19 inhibitor
Metabolizing enzyme inducer
DG02853  CYP3A/CYP3A4 inducer
DG01635  CYP3A4 inducer

Members
D09215  Eslicarbazepine (USAN/INN)
D09612  Eslicarbazepine acetate (USAN)  <US>

Comment
ATC code: N03AF04
